Organism: Mus musculus

Receptors in cell-cell communication lists:
1. Cav1 (Caveolin-1): listed by CellTalkDB, ConnectomeDB2025; inferred from the human pair; PMID 20674741, 15201341
2. Sele (E-selectin): listed by CellTalkDB, ConnectomeDB2025; PMID 23135911, 19443639
3. Slc16a1 (Monocarboxylate transporter 1): listed by CellTalkDB, LIANA mouse consensus; PMID 22131303
4. Slc16a7 (Monocarboxylate transporter 2): listed by CellTalkDB, LIANA mouse consensus; PMID 26208397
5. Cd44 (CD44 antigen): listed by CellTalkDB; PMID 26684586
6. Gp6 (Platelet glycoprotein VI): listed by ConnectomeDB2025; inferred from the human pair; PMID 19350111
7. Itgb2 (Integrin beta-2): listed by CellTalkDB; PMID 17996943
8. Kdr (Vascular endothelial growth factor receptor 2): listed by ConnectomeDB2025; inferred from the human pair; PMID 25825981
9. Spn (Leukosialin): listed by CellTalkDB; PMID 17996943

Ligand: Bsg
Protein name: Basigin